Reactions and enzymes of one metabolic pathway
- acetylornithine transaminase (EC 2.6.1.11) [Saccharomyces cerevisiae S288C ARG8; Escherichia coli K-12 argD; Arabidopsis thaliana WIN1; Bacillus subtilis subsp. subtilis str. 168 argD]; beta-alanine—2-oxoglutarate transaminase (EC 2.6.1.120); 4-aminobutyrate-2-oxoglutarate transaminase (EC 2.6.1.19) [Homo sapiens ABAT; Mus musculus Abat; Saccharomyces cerevisiae S288C UGA1; Escherichia coli K-12 gabT, puuE; Bacillus subtilis subsp. subtilis str. 168 gabT]; alanine transaminase (EC 2.6.1.2) [Homo sapiens GPT, GPT2; Mus musculus Gpt, Gpt2; Saccharomyces cerevisiae S288C ALT1; Escherichia coli K-12 alaA, alaC; Arabidopsis thaliana ALAAT1, ALAAT2, GGAT1, GGAT2]; (S)-3-amino-2-methylpropionate transaminase (EC 2.6.1.22) [Homo sapiens ABAT; Mus musculus Abat; Bacillus subtilis subsp. subtilis str. 168 gabT]; diamine transaminase (EC 2.6.1.29) [Escherichia coli K-12 patA]; 5-aminovalerate transaminase (EC 2.6.1.48) [Escherichia coli K-12 gabT]: 4-aminobutanoate + 2-oxoglutarate = succinate semialdehyde + L-glutamate
   note: natural substrates
   ids: KEGG R01648; MetaCyc GABATRANSAM-RXN; SABIO-RK 1785; BRENDA BR47437
- succinate-semialdehyde dehydrogenase [NAD(P)+] (EC 1.2.1.16) [Saccharomyces cerevisiae S288C UGA2; Escherichia coli K-12 sad]; aminobutyraldehyde dehydrogenase (EC 1.2.1.19) [Homo sapiens ALDH1A1, ALDH9A1, ALDH2; Mus musculus Aldh1a1, Aldh9a1, Aldh2; Escherichia coli K-12 patD, puuC; Arabidopsis thaliana ALDH10A8, ALDH10A9]; glycolaldehyde dehydrogenase (EC 1.2.1.21) [Escherichia coli K-12 aldA]; succinate-semialdehyde dehydrogenase (NAD+) (EC 1.2.1.24) [Homo sapiens ALDH2, ALDH5A1; Mus musculus Aldh2, Aldh5a1; Escherichia coli K-12 puuC; Arabidopsis thaliana ALDH5F1]; 2,5-dioxovalerate dehydrogenase (EC 1.2.1.26) [Bacillus subtilis subsp. subtilis str. 168 gucD]; aldehyde dehydrogenase (NAD+) (EC 1.2.1.3) [Homo sapiens ALDH1A1, ALDH1B1, ALDH3A2, ALDH3B2, ALDH7A1, ALDH9A1, ALDH2; Mus musculus Aldh1a1, Aldh1a7, Aldh1b1, Aldh3a2, Aldh3b2, Aldh3b3, Aldh7a1, Aldh9a1, Aldh2; Saccharomyces cerevisiae S288C ALD2, ALD3, HFD1; Arabidopsis thaliana ALDH22A1, ALDH2B4, ALDH2B7, ALDH2C4, ALDH3F1, ALDH3H1, ALDH3I1, ALDH7B4; Bacillus subtilis subsp. subtilis str. 168 ywdH, aldX, dhaS, aldY]; succinate-semialdehyde dehydrogenase (NADP+) (EC 1.2.1.79) [Escherichia coli K-12 gabD; Bacillus subtilis subsp. subtilis str. 168 gabD]; L-glutamate gamma-semialdehyde dehydrogenase (EC 1.2.1.88) [Homo sapiens ALDH4A1; Mus musculus Aldh4a1; Saccharomyces cerevisiae S288C PUT2; Escherichia coli K-12 putA; Arabidopsis thaliana ALDH12A1; Bacillus subtilis subsp. subtilis str. 168 putC, rocA]: succinate semialdehyde + NAD+ + H2O = succinate + NADH + H+
   note: NADP+ (ec 1.2.1.16, see R00714); natural substrates
   ids: KEGG R00713; MetaCyc RXN0-5293_WOP,SUCCINATE-SEMIALDEHYDE-DEHYDROGENASE-RXN; SABIO-RK 1085; BRENDA BR29388_WOP
Gene names in square brackets are Swiss-Prot proteins with that EC number.

Pathway: 4-aminobutanoate degradation I (MetaCyc pathway; reactions matched in BKMS-react)